EUC1 (SGD:S000004717)
GO-CAM causal activity model. Organism: Saccharomyces cerevisiae S288C.

Annotated activities:
- EUC1 acts in protein-containing complex localization (input chromatin; input CPX-3179) [mutant phenotype: PMID 31015336]
- EUC1 has sequence-specific DNA binding [direct assay: PMID 31015336]
Other statements:
- EUC1 (located in chromatin) [direct assay: PMID 31015336]
- EUC1 (located in cytoplasm) [high throughput direct assay: PMID 22842922]
- EUC1 (located in nucleus) [high throughput direct assay: PMID 14562095]